Caption: Overview of leucine metabolism. BCATc and BCATm catalyze the first step in leucine degradation by transferring nitrogen from leucine to α-ketoglutarate to produce glutamate and KIC. After leucine is metabolized to KIC, KIC is either metabolized into isovaleryl-CoA by BCKDC or into HMB by an enzyme referred as to KIC dioxygenase (). Alternatively, one of the derivatives of isovaleryl-CoA, MC-CoA, can be converted into HMB. Ultimately, these metabolites yield acetoacetyl-CoA and acetoacetate and are used for energy production. Apart from being metabolized, leucine stimulates protein synthesis by activating the mTORC1 signaling pathway. BCATc, cytosolic branched-chain aminotransferase; BCATm, mitochondrial branched-chain aminotransferase; BCKDC, branched-chain α-keto acid dehydrogenase complex; HMB, β-hydroxy-β-methylbutyrate; KIC, α-ketoisocaproate; MC-CoA, β-methyl-crotonyl-CoA; mTORC1, complex 1 of the mammalian target of rapamycin; S6K, p70 ribosomal S6 kinase; 4E-BP1, eukaryotic translation initiation factor 4E–binding protein 1.
Paper: Leucine Metabolism in T Cell Activation: mTOR Signaling and Beyond. Elitsa A Ananieva, et al. Adv Nutr. 2016 Jul;7(4):798S-805S. PMC4942864, F1
Pathway figure: Overview of leucine metabolism
